L-Alanine + 2-Oxo-glutaric acid = Pyruvic acid + L-Glutamic acid ( Alanine,Aspartic acid and Asparagine metabolism )
Source: INOH, through Pathway Commons. Organism: Homo sapiens.
Genes (2): GPT, GPT2
Small molecules (4): 2-Oxo-glutaric acid; L-alanine; L-glutamic acid; Pyruvic acid
These relations were computed from reaction records, so a cited paper may support only one of the underlying steps. Where INOH names a whole class, such as kinases, every member is listed, tested or not.

Network:
Each of Pyruvic acid, 2-Oxo-glutaric acid, L-glutamic acid is consumed under control of GPT, GPT2.
L-alanine is consumed under control of GPT, GPT2 [PMID 11863375].
Each of Pyruvic acid, L-glutamic acid is used to produce 2-Oxo-glutaric acid, L-alanine.
Each of 2-Oxo-glutaric acid, L-alanine is used to produce L-glutamic acid, Pyruvic acid.
Each of GPT, GPT2 controls production of 2-Oxo-glutaric acid, L-glutamic acid, Pyruvic acid; L-alanine [PMID 11863375].
Pyruvic acid reacts with L-glutamic acid.
2-Oxo-glutaric acid reacts with L-alanine.